Diethylaminoethyl diphenylhydroxypropionate hydrochloride (JAN)
KEGG drug D01586

Properties:
  Formula: C21H27NO3. HCl
  Exact mass: 377.1758
  Mol weight: 377.9049

Efficacy:
  Analgesic, Anti-inflammatory

Cross-references:
  CAS: 53421-38-8
  PubChem: 7848649
  ChEBI: 31480
  LigandBox: D01586
